Ropsacitinib (USAN)
KEGG drug D12056

[Properties]
* Formula: C20H17N9
* Exact mass: 383.1607
* Mol weight: 383.41

[Efficacy]
* Anti-inflammatory, Tyrosine kinase 2 inhibitor

[Targets]
* TYK2

[Pathways of the targets]
* JAK-STAT signaling pathway (hsa04630)

[Classification]
* Target-based classification of drugs > Protein kinases > Non-receptor tyrosine kinases > JAK family > TYK2

[Comment]
* Treatment of plaque psoriasis and inflammatory bowel disease

[Cross-references]
* CAS: 2127109-84-4
* PubChem: 497620469
* PDB-CCD: UWM[PDBj]
